Kidney toxicity induced by activation of 5HT2C
Adverse outcome pathway 33, AOP-Wiki

Abstract:
This is a proposed AOP that is based on simple correlational analyses between ToxCast high-throughput screening data and significant increased odds rations for adverse outcomes. This specific proposed AOP is based on results presented in Thomas RS, Black MB, Li L, Healy E, Chu TM, Bao W, Andersen ME, Wolfinger RD.A comprehensive statistical analysis of predicting in vivo hazard using high-throughput in vitro screening. Toxicol Sci. 2012 Aug;128(2):398-417. doi: 10.1093/toxsci/kfs159. Epub 2012 Apr 26. PMID: 22543276
The main purpose of posting this proposed AOP that provides nothing more than a MIE and an adverse outcome is to generate input on whether there are any known biological key events that would link the MIE to the AO.

Events in order:
1. Molecular initiating event: Activation, 5HT2c [molecular level]
2. Key event: N/A, Unknown [molecular level]
3. Adverse outcome: Increased, Kidney Failure [population level]

Causal links:
- Activation, 5HT2c leads to N/A, Unknown (non-adjacent, evidence low, quantitative understanding low)
- N/A, Unknown leads to Increased, Kidney Failure (non-adjacent, evidence low, quantitative understanding low)

Overall assessment:
Consider the following criteria (may include references to KE Relationship pages): 1. concordance of dose-response relationships; 2. temporal concordance among the key events and adverse effect; 3. strength, consistency, and specificity of association of adverse effect and initiating event; 4. biological plausibility, coherence, and consistency of the experimental evidence; 5. alternative mechanisms that logically present themselves and the extent to which they may distract from the postulated AOP. It should be noted that alternative mechanisms of action, if supported, require a separate AOP; 6. uncertainties, inconsistencies and data gaps.

References:
Thomas RS, Black MB, Li L, Healy E, Chu TM, Bao W, Andersen ME, Wolfinger RD.A comprehensive statistical analysis of predicting in vivo hazard using high-throughput in vitro screening. Toxicol Sci. 2012 Aug;128(2):398-417. doi: 10.1093/toxsci/kfs159. Epub 2012 Apr 26. PMID: 22543276